Homeostatic Regulation of Glucocorticoid Receptor Activity by Hypoxia-Inducible Factor 1: From Physiology to Clinic
Homeostatic Regulation of Glucocorticoid Receptor Activity by Hypoxia-Inducible Factor 1: From Physiology to Clinic. Davide Marchi, et al. Cells. 2021 Dec;10(12):3441. PMC8699886, F2

Representative picture of the canonical GR signalling pathway. After binding to GC, GR undergoes a FKBP51-FKBP52 mediated conformational change, becomes hyper-phosphorylated, dissociates from accessory proteins (chaperone complex) and finally translocates into the nucleus. Here, after dimerization with other GRs, it regulates the transcription of target genes by binding to DNA. Interestingly, GR may enhance or repress transcription of target genes by directly binding to palindromic GC response elements (GRE), or by tethering itself to other transcription factors apart from DNA binding, or in a composite manner by both directly binding GRE and interacting with transcription factors bound to neighbouring sites. Created with BioRender.com.
